BCTC
Type: synthetic organic

Targets:
TRPM8 [Trpm8] (channel blocker, antagonist, non-selective; pIC50 6.1; mouse; PMID 14757700)
TRPV1 [TRPV1] (channel blocker, antagonist, non-selective; pIC50 7.5; human; PMID 24055075)
TRPV1 [Trpv1] (channel blocker, antagonist; pIC50 7.5; rat; PMID 12721338)